Automatic matches of the figure's words to Mus musculus gene names (unchecked): ac, Ogt, Oga

Caption: The process of protein modification by O-GlcNAcylation. This diagram illustrates the O-GlcNAcylation synthesis and salvage pathways, including the metabolic flux and regulation. Glucose (Glc) is incorporated to the cell and used for glycolysis, glycogen synthesis or hexosamine biosynthetic pathway. The enzyme Glutamine–fructose−6−phosphate amidotransferase 1 (GFAT1) converts fructose−6−phosphate (Fru−6P) in glucosamine−6−phosphate (GlcN−6P). Next, acetylation of GlcN−6P and uridylation of GlcN−1P take place, providing the donor substrate for protein O-GlcNAcylation named uridine diphosphateGlcNAc (UDP-GlcNAc). Then, the enzymes O-GlcNAc transferase (OGT) and O-GlcNAcase (OGA) catalyse the addition and removal of O-GlcNAc to the target protein, respectively. Free GlcNAc can be recycled through the generation of GlcNAc−6P, that can be utilized again by the hexosamine biosynthetic pathway. O-GlcNAcylation can be modulated at different points of the synthetic pathway by glucose, amino acids and fatty acids metabolism.
Paper: O-GlcNAcylation: A Sweet Hub in the Regulation of Glucose Metabolism in Health and Disease. Maria J. Gonzalez-Rellan, et al. Front Endocrinol (Lausanne). 2022;13:873513. PMC9072661, F1
Pathway figure: O-GlcNAcylation: A Sweet Hub in the Regulation of Glucose Metabolism in Health and Disease
